Caption: YAP may be maintained in inactivated state by VE-cadherin-PI3/Akt signaling axis in quiescent endothelial cells. VE-cadherin clustering not only induces catenine complex formation, but also induces Akt activation pathways. When VE-cadherin-mediated cell to cell contact is disrupted in a variety of pathophysiological conditions, PI3/Akt pathway is inactivated, which results in nuclear localization of YAP. Nuclear YAP induces ANG-2 for angiogenic sprouting and vascular remodeling. Destabilized actin cytoskeleton might also affect YAP activity in endothelial cells. This requires further investigations (Figure is reproduced from an original article published in Nature Communications).
Paper: Roles of YAP in mediating endothelial cell junctional stability and vascular remodeling. Hyun-Jung Choi, et al. BMB Rep. 2015 Aug 31;48(8):429-430. PMC4576949, F1
Pathway figure: YAP may be maintained in inactivated state by VE-cadherin-PI3/Akt signaling axis in quiescent endothelial cells
